Ang4 (MGI:MGI:2656551)
Organism: Mus musculus
Type: Gene Ontology causal activity model

Annotated activities:
- Ang4 acts causally upstream of or within response to bacterium [PMID 23012479]
- Ang4 acts causally upstream of or within antibacterial humoral response [PMID 12548285]
- Ang4 acts causally upstream of or within defense response to bacterium [PMID 12548285]
Other statements:
- Ang4 (located in extracellular region) [PMID 12548285]
- Ang4 (located in secretory granule) [PMID 12548285]